MARCKSL1 (MARCKS like 1)
Homo sapiens, OmniPath curated transcription factor targets

Targets, with the resources that list them (1):
- CDX2 (caudal type homeobox 2): KEGG
